MIR1913 (Homo sapiens): relations recorded in Comparative Toxicogenomics Database

MIR1913 is affected by Radon [PMID 23294299]; chromium(6+) [PMID 35101437].